Kinetic measurements of one enzymatic reaction
Lachesis muta muta: Serine endopeptidases (EC 3.4.21), Q27J47. Source: Biochemical characterization and molecular cloning of a plasminogen activator proteinase (LV-PA) from bushmaster snake venom (PMID 17034951).
  - forward direction; tissue venom; rate law Michaelis-Menten; pH 8, 25 °C; kcat/Km(Benzoyl-Pro-Phe-Arg-p-nitroanilide) 170.5 M^-1 s^-1, Km(Benzoyl-Pro-Phe-Arg-p-nitroanilide) 0.000231 ± 3.5e-05 M, kcat 0.0394 s^-1
Leishmania mexicana: Cysteine endopeptidases (EC 3.4.22), LMCPB (P36400). Source: Expression and characterization of a recombinant cysteine proteinase of Leishmania mexicana (PMID 10749667).
  - forward direction
Trimeresurus albolabris: Serine endopeptidases (EC 3.4.21), P0DJF4. Source: Isolation and characterization of the thrombin-like enzyme from Cryptelytrops albolabris (white-lipped tree viper) venom (PMID 21983189).
  - forward direction; tissue venom; kcat 0.79 s^-1, Km(Benzoyl-Pro-Phe-Arg-p-nitroanilide) 0.00011 M, kcat/Km(Benzoyl-Pro-Phe-Arg-p-nitroanilide) 7430 M^-1 s^-1
Trypanosoma cruzi: cruzipain (EC 3.4.22.51).
  - forward direction; recombinant; pH 5.5, 25 °C; kcat 3.23 ± 0.11 s^-1, kcat/Km(Benzoyl-Pro-Phe-Arg-p-nitroanilide) 3.644e+04 ± 2.381e+04 M^-1 s^-1, Km(Benzoyl-Pro-Phe-Arg-p-nitroanilide) 8.9e-05 ± 7.99e-06 M

Reaction: H2O + Benzoyl-Pro-Phe-Arg-p-nitroanilide <-> 4-Nitroaniline + Benzoyl-Pro-Phe-Arg (SABIO-RK)